A biochemical reaction

Equation:
S-Adenosyl-L-methionine + 5-Hydroxyferulic acid <=> S-Adenosyl-L-homocysteine + Sinapate

Compounds:
- S-Adenosyl-L-methionine (C00019, C15H22N6O5S)
- S-Adenosyl-L-homocysteine (C00021, C14H20N6O5S)
- Sinapate (C00482, C11H12O5)
- 5-Hydroxyferulic acid (C05619, C10H10O5)

Substrate-product pairs:
- S-Adenosyl-L-methionine / S-Adenosyl-L-homocysteine (RC00003)
- Sinapate / 5-Hydroxyferulic acid (RC00392)

Pathways:
- Phenylpropanoid biosynthesis (map00940)
- Metabolic pathways (map01100)
- Biosynthesis of secondary metabolites (map01110)

Name of this reaction: S-adenosyl-L-methionine:3,4-dihydroxy-trans-cinnamate 3-O-methyltransferase
KEGG reaction R02379

Enzymes:
- caffeate O-methyltransferase (EC 2.1.1.68)

Orthologs:
- caffeic acid 3-O-methyltransferase / acetylserotonin O-methyltransferase / flavone 3'-O-methyltransferase (COMT, K13066): Arabidopsis OMT1

Cross-references:
- RHEA: 60955
